MNXR137105: Methanesulfonic acid transport via proton symport

Reaction: PMF [side 1] + methanesulfonate [side 1] = PMF [side 2] + methanesulfonate [side 2]
Mass and charge balanced. Transport between compartments.
Compounds:
- PMF (MNXM01; mnx:PMF), H, charge 1, SMILES [H+]
- methanesulfonate (MNXM1485; chebi:25224), CH3O3S, charge -1, SMILES [H]C([H])([H])S(=O)(=O)[O-]

The same reaction in each source database:
- ModelSEED rxn12592 (Methanesulfonic acid transport via proton symport): H+ [outside] + methanesulfonate [outside] = H+ [inside] + methanesulfonate [inside]
